Compound: 19-epi-Ajmalicine
KEGG compound C11683

Properties
- Formula: C21H24N2O3
- Exact mass: 352.1787
- Mol weight: 352.43

Reactions
- 19-epi-Cathenamine + NADPH + H+ <=> 19-epi-Ajmalicine + NADP+ (R05874)

Pathways
- Indole alkaloid biosynthesis (map00901)
- Biosynthesis of secondary metabolites (map01110)

Classification
- Phytochemical compounds > Alkaloids > Alkaloids derived from tryptophan and anthranilic acid > Indole alkaloids

Cross-references
- CAS: 25532-45-0
- PubChem: 13848
- ChEBI: 801
- KNApSAcK: C00025138
- J-GLOBAL: J393.324E
